EC 2.1.1.294: 3-O-phospho-polymannosyl GlcNAc-diphospho-ditrans,octacis-undecaprenol 3-phospho-methyltransferase

Class: Transferases (EC 2.-.-.-) > Transferring one-carbon groups (EC 2.1.-.-) > Methyltransferases (EC 2.1.1.-)
Reaction catalysed:
- 3-O-phospho-alpha-D-Man-(1->2)-alpha-D-Man-(1->2)-[alpha-D-Man-(1->3)-alpha-D-Man-(1->3)-alpha-D-Man-(1->2)-alpha-D-Man-(1->2)](n)-alpha-D-Man-(1->3)-alpha-D-Man-(1->3)-alpha-D-Man-(1->3)-alpha-D-GlcNAc-di-trans,octa-cis-undecaprenyl diphosphate + S-adenosyl-L-methionine = 3-O-methylphospho-alpha-D-Man-(1->2)-alpha-D-Man-(1->2)-[alpha-D-Man-(1->3)-alpha-D-Man-(1->3)-alpha-D-Man-(1->2)-alpha-D-Man-(1->2)](n)-alpha-D-Man-(1->3)-alpha-D-Man-(1->3)-alpha-D-Man-(1->3)-alpha-D-GlcNAc-di-trans,octa-cis-undecaprenyl diphosphate + S-adenosyl-L-homocysteine
Rhea reactions: 3-O-phospho-alpha-D-Man-(1->2)-alpha-D-Man-(1->2)-[alpha-D-Man-(1->3)-alpha-D-Man-(1->3)-alpha-D-Man-(1->2)-alpha-D-Man-(1->2)](n)-alpha-D-Man-(1->3)-alpha-D-Man-(1->3)-alpha-D-Man-(1->3)-alpha-D-GlcNAc-di-trans,octa-cis-undecaprenyl diphosphate + S-adenosyl-L-methionine = 3-O-methylphospho-alpha-D-Man-(1->2)-alpha-D-Man-(1->2)-[alpha-D-Man-(1->3)-alpha-D-Man-(1->3)-alpha-D-Man-(1->2)-alpha-D-Man-(1->2)](n)-alpha-D-Man-(1->3)-alpha-D-Man-(1->3)-alpha-D-Man-(1->3)-alpha-D-GlcNAc-di-trans,octa-cis-undecaprenyl diphosphate + S-adenosyl-L-homocysteine (RHEA:36639)
Comments:
- The enzyme is involved in the biosynthesis of the polymannose O-polysaccharide in the outer leaflet of the membrane of Escherichia coli serotype O9a.
- O-polysaccharide structures vary extensively because of differences in the number and type of sugars in the repeat unit.
- The dual kinase/methylase WbdD also catalyzes the preceding phosphorylation of alpha-D-Man-(1->2)-alpha-D-Man-(1->2)-[alpha-D-Man-(1->3)-alpha-D-Man-(1->3)-alpha-D-Man-(1->2)-alpha-D-Man-(1->2)]N-alpha-D-Man-(1->3)-alpha-D-Man-(1->3)-alpha-D-Man-(1->3)-alpha-D-GlcNAc-diphospho-ditrans,octacis-undecaprenol (cf. EC 2.7.1.181).
Pathways recorded on its proteins:
- Bacterial outer membrane biogenesis; LPS O-antigen biosynthesis (2)

Swiss-Prot proteins (2 in 1 organisms):
- Escherichia coli: wbdD (Q47592), wbdD (J7I4B7)
